hydroperoxy icosatetraenoate isomerase
Rhea reaction RHEA:55560

Enzyme classification: EC 5.4.4.7, hydroperoxy icosatetraenoate isomerase
Equation: a hydroperoxyeicosatetraenoate = a hydroxy-epoxy-eicosatetraenoate
Participants:
- a hydroperoxyeicosatetraenoate [HPETE anion]: CHEBI:59720; formula C20H31O4, charge -1
- a hydroxy-epoxy-eicosatetraenoate [epoxy(hydroxy)icosatrienoate]: CHEBI:137328; formula C20H31O4, charge -1
Status: approved, chemically balanced.
Gene Ontology function: GO:0106255 hydroperoxy icosatetraenoate isomerase activity
Cross-references: KEGG R10766; MetaCyc RXN-14947
General form of 9 reaction(s):
- (8S)-hydroperoxy-(5Z,9E,11Z,14Z)-eicosatetraenoate = (10R)-hydroxy-(8S,9S)-epoxy-(5Z,11Z,14Z)-eicosatrienoate (RHEA:37931)
- (12R)-hydroperoxy-(5Z,8Z,10E,14Z)-eicosatetraenoate = (8R)-hydroxy-(11R,12R)-epoxy-(5Z,9E,14Z)-eicosatrienoate (RHEA:37939)
- (12S)-hydroperoxy-(5Z,8Z,10E,14Z)-eicosatetraenoate = (10R)-hydroxy-(11S,12S)-epoxy-(5Z,8Z,14Z)-eicosatrienoate (RHEA:37951)
- (12S)-hydroperoxy-(5Z,8Z,10E,14Z)-eicosatetraenoate = (8R)-hydroxy-(11S,12S)-epoxy-(5Z,9E,14Z)-eicosatrienoate (RHEA:37955)
- (15S)-hydroperoxy-(5Z,8Z,11Z,13E)-eicosatetraenoate = (13R)-hydroxy-(14S,15S)-epoxy-(5Z,8Z,11Z)-eicosatrienoate (RHEA:37959)
- (5S)-hydroperoxy-(6E,8Z,11Z,14Z)-eicosatetraenoate = 7R-hydroxy-5S,6S-epoxy-(8Z,11Z,14Z)-eicosatrienoate (RHEA:41251)
- (12S)-hydroperoxy-(5Z,8Z,10E,14Z)-eicosatetraenoate = (8S)-hydroxy-(11S,12S)-epoxy-(5Z,9E,14Z)-eicosatrienoate (RHEA:50216)
- (15S)-hydroperoxy-(5Z,8Z,11Z,13E)-eicosatetraenoate = (13S)-hydroxy-(14S,15S)-epoxy-(5Z,8Z,11Z)-eicosatrienoate (RHEA:53400)
- (15R)-hydroperoxy-(5Z,8Z,11Z,13E)-eicosatetraenoate = 13-hydroxy-(14R,15S)-epoxy-(5Z,8Z,11Z)-eicosatrienoate (RHEA:53404)

Enzymes curated in Swiss-Prot (3 proteins, 3 organisms):
- Homo sapiens (Human): ALOXE3, Hydroperoxide isomerase ALOXE3 (Q9BYJ1; physiological direction left-to-right; experimental; PMID:12881489, PMID:17045234, PMID:21558561)
- Mus musculus (Mouse): Aloxe3, Hydroperoxide isomerase ALOXE3 (Q9WV07; physiological direction left-to-right; experimental; PMID:17045234)
- Rattus norvegicus (Rat): Aloxe3, Hydroperoxide isomerase ALOXE3 (D3ZKX9; physiological direction left-to-right; by similarity)

Literature: PMID:21558561, PMID:17045234, PMID:12881489, PMID:20921226, PMID:20923767
